Automatic matches of the figure's words to Homo sapiens gene names (unchecked): GRB2, JUN, FOS, MYC

Caption: Summary of known actions of activated ras-p21 in cells, beginning (top, left) when a growth factor binds to its cell receptor. This results in activation of intracytoplasmic tyrosine kinase (TK) activity on the receptor that binds to the adapter grb-2 protein that concurrently binds to and activates the guanine nucleotide exchange factor (GNEF), SOS. This, in turn, induces ras-p21 to exchange GDP for GTP, resulting in its activation. ras-p21 is bound to the inner cell membrane by a covalent farnesyl moiety attachment in thioether linkage to Cys 186. In its GTP-bound form ras-p21 binds to a number of other target proteins. One of these is GAP (GTPase activating protein) that induces GTPase activity in ras-p21 resulting in hydrolysis of GTP to GDP cycling ras-p21 into the inactive state. Both GAP and SOS may also be involved as a target in ras signaling, hence the question mark below the GAP box. Activated ras-p21 also binds to and activates raf (top middle of the figure), a 74 kDa Ser/Thr kinase protein that, in turn, activates the kinase cascade in which it activates MEK that finally activates ERK (MAP-2K in the figure) that is involved in cytoskeletal rearrangements in the cytosol and which shuttles into the nucleus where it activates the nuclear transcription factor, fos, that forms a heterodimeric complex with the nuclear transcription factor, jun. The latter protein is activated by another kinase, jun-N-terminal kinase (JNK), that occurs on a separate pathway called the stress-activated protein (SAP) pathway. As explained in the text, oncogenic ras-p21 directly activates JNK/jun that circumvents the normal, regulated wild-type ras-p21-activated pathways (right side of the figure). ras-p21 also interacts directly with phosphoinositol-3-hydroxy kinase (PI3K, left side of the figure) and induces activation of phospholipase C (PLC); both of these proteins cause increases in the second messenger molecule, inositol triphosphate (IP3) and diacylglycerol (DAG); the former induces calcium mobilization while the latter induces activation of protein kinase C (PKC) that is especially critical to the oncogenic ras-p21 pathway. In the nucleus, the fos-jun complex, also called AP1, induces transcription of many pro-mitogenic proteins including cyclins and possible the nuclear skeletal proteins called nuclear matrix proteins (NMP’s); other nuclear proteins, like myc, also transcriptionally active, are also often activated in this process. Anti-oncogene proteins, such as p53, also become activated. This protein blocks transcription of pro-mitotic proteins and induces apoptosis in transformed cells.
Paper: Novel peptides from the RAS-p21 and p53 proteins for the treatment of cancer. Wilbur B. Bowne, et al. Cancer Ther. ;5B:331-344. PMC2078333, Figure 1
Pathway figure: Summary of known actions of activated ras-p21 in cells, beginning (top, left) when a growth factor binds to its cell receptor
